MNXR172862: L-glutamate gamma-semialdehyde dehydrogenase

Reaction: Delta-1-pyrroline-5-carboxylate dehydrogenase (MNXM1100205) + NAD(+) (MNXM8) = Enzyme-ligand complex (MNXM162296)
Not balanced or not checked.
EC numbers: 1.2.1.88 (L-glutamate gamma-semialdehyde dehydrogenase)

The same reaction in each source database:
- SABIO-RK 15087: NAD+ + Delta-1-pyrroline-5-carboxylate dehydrogenase = Enzyme-ligand complex
